Inactivation of Ptc by Hh ( Hedgehog signaling pathway )

Organism: Drosophila melanogaster
Source: INOH (Pathway Commons 12) MI0026222

Evidence (PubMed): 15205520, 15803137

Steps:

1. Binding
Equation: Ptc [plasma membrane (integral to plasma membrane)] + Hh-Np {palmitoylated at 85, cholesterol modified at 257, fragment at 85-257} [extracellular] => Hh:Ptc {form 3} [plasma membrane]
Where:
  Hh:Ptc {form 3} = complex of Ptc, Hh-Np {fragment at 85-257, cholesterol modified at 257, palmitoylated at 85}
Evidence (PubMed): 15205520, 15803137, 11731473

Members (2): hh, ptc